A KEGG ortholog group

Functional classification:
- KEGG Orthology (KO) > Brite Hierarchies > Protein families: signaling and cellular processes > Cilium and associated proteins
- KEGG Orthology (KO) > Brite Hierarchies > Protein families: signaling and cellular processes > Glycosylphosphatidylinositol (GPI)-anchored proteins
- Cilium and associated proteins > Motile cilia and associated proteins > Sperm associated proteins
- Glycosylphosphatidylinositol (GPI)-anchored proteins > Receptors

This ortholog is sperm acrosome membrane-associated protein 4.
KEGG ortholog K19894
Symbol: SPACA4, SAMP14

Genes in model organisms:
- Homo sapiens (human): SPACA4
- Mus musculus (house mouse): Spaca4
- Rattus norvegicus (rat): Spaca4
- Danio rerio (zebrafish): lypc, bncr

References:
- Shetty J et al. SAMP14, a novel, acrosomal membrane-associated, glycosylphosphatidylinositol-anchored member of the Ly-6/urokinase-type plasminogen activator receptor superfamily with a role in sperm-egg interaction. J Biol Chem 278:30506-15 (2003) doi:10.1074/jbc.M301713200
